Type: protein
Organism: Homo sapiens

Curated causal relations that act on it:
- Ub:E2 (complex: E2 conjugating enzyme, Ubiquitin) up-regulates the activity of [this protein] by ubiquitination.
  Evidence (PMID 34199813; Homo sapiens): The ubiquitination process is mediated sequentially by three classes of enzymes consisting of a Ub-activating enzyme E1, a Ub-conjugating enzyme E2, and a Ub ligase E3. Ub is first activated by E1 in an adenosine 5′-triphosphate (ATP)-dependent manner t

Regulated entity: RNF144A
Identifier: P50876
Protein name: E3 ubiquitin-protein ligase RNF144A